Astrocytes: The Housekeepers and Guardians of the CNS
Astrocytes: The Housekeepers and Guardians of the CNS. Alexei Verkhratsky, et al. Adv Neurobiol. ;26:21-53. PMC9004589, F6

Membrane molecular pathways of Na+signalling in astrocytes. Influx of Na+ occurs though (i) Na+-permeable channels which include ionotropic receptors (AMPAR, NMDAR, P2XR: AMPA, NMDA glutamate receptors and ionotropic purinoceptors, respectively); channels of the transient receptor potential (TRP) family (TRPC1/4/5 channels that operate as a part of store-operated Ca2+ entry and hence generate Na+ influx in response to the depletion of endoplasmic reticulum Ca2+ stores; as well as TRPA1 and TRPV4 channels); voltage-dependent Nav channels and [Na+]o-activated Nax channels; (ii) through Na+-dependent SLC transporters that include excitatory amino acid transporters EAAT1,2, GABA transporters GAT 1,3, glycine transporters GlyT, noradrenaline transporters NET and concentrative adenosine transporters CNT2,3. The main pathway for Na+ exit is provided by Na+-K+ pump, NKA. The Na+-Ca2+ exchanger NCX fluctuates between forward and reverse modes and couples Na+ and Ca2+signalling. Other abbreivations as in . (Reproduced with permission from )

Possible Homo sapiens genes, matched automatically to the figure's text: TRPC1, TRPC5, TRPC4, TRPA1, TRPV4
